Omega‐6 and omega‐3 oxylipins as potential markers of cardiometabolic risk in young adults
Omega‐6 and omega‐3 oxylipins as potential markers of cardiometabolic risk in young adults. Lucas Jurado‐Fasoli, et al. Obesity (Silver Spring). 2022 Jan;30(1):50-61. PMC9299871, F4

Interaction network pathway analyses of plasma levels of omega‐6 and omega‐3 polyunsaturated fatty acids in individuals with obesity versus normal‐weight individuals. The networks depict the differences of individual (A) omega‐6 and (B) omega‐3 lipid mediators in obesity compared with normal‐weight individuals. Blue boxes with yellow frame and red boxes with yellow frame indicate higher and lower levels, respectively, in both populations. Blue and red boxes without yellow frame are oxylipins without statistical significance. Enzymes involved in the metabolic pathway are represented in green. All oxylipin outcomes were log10‐transformed prior to data analysis. Oxylipins without boxes were not detected (ND) or not measured (NM). The abbreviations used for each oxylipin are detailed in Supporting Information Table
